Organism: Paraburkholderia xenovorans (strain LB400)

Sub-pathway: D-glyceraldehyde 3-phosphate and glycerone phosphate from D-glucose
Step 2 of 4: Glucose-6-phosphate isomerase, gene pgi (Bxeno_A2144), UniProt Q13Z07, EC 5.3.1.9
  alpha-D-glucose 6-phosphate = beta-D-fructose 6-phosphate [RHEA:11816]
  Location: Cytoplasm
  Evidence for the pathway: by sequence model

Sub-pathway: pyruvate from D-glyceraldehyde 3-phosphate
Step 4 of 5: Enolase, gene eno (Bxeno_A2844), UniProt Q13X07, EC 4.2.1.11
  (2R)-2-phosphoglycerate = phosphoenolpyruvate + H2O [RHEA:10164]
  Cofactors: Mg(2+)
  Location: Cytoplasm. Secreted. Cell surface
  Evidence for the pathway: by sequence model

Pathway: glycolysis (carbohydrate degradation) in Paraburkholderia xenovorans (strain LB400).
